Probable diguanylate cyclase YcdT (ycdT, b1025, UniProt P75908); also called DGC

Organism: Escherichia coli K-12 MG1655
EC: 2.7.7.65
Location: Cell inner membrane; Multi-pass membrane protein
General function: Signal transduction mechanisms
Specific function: A probable diguanylate cyclase, overexpression leads to a strong repression of swimming; swimming returns to normal when residues 359-360 are both mutated to Ala. Overexpression also leads to a 20-fold increase in c-di-GMP levels in vivo. Cyclic-di- GMP is a second messenger which controls cell surface-associated traits in bacteria

Metabolites
Cyclic di-3',5'-guanylate; Guanosine triphosphate; Pyrophosphate

References
PMID 9278503, PMID 15919996, PMID 16738553, PMID 18713317, PMID 8905232, PMID 19332833